Pathway: L-valine biosynthesis
Organism: Bacillus licheniformis (strain ATCC 14580 / DSM 13 / JCM 2505 / CCUG 7422 / NBRC 12200 / NCIMB 9375 / NCTC 10341 / NRRL NRS-1264 / Gibson 46)

Class: Amino-acid biosynthesis

Sub-pathway: L-valine from pyruvate
Step 2 of 4: Ketol-acid reductoisomerase (NADP(+)), gene ilvC (BLi02959), UniProt Q65GI7, EC 1.1.1.86
  (2R)-2,3-dihydroxy-3-methylbutanoate + NADP(+) = (2S)-2-acetolactate + NADPH + H(+) [RHEA:22068]
  (2R,3R)-2,3-dihydroxy-3-methylpentanoate + NADP(+) = (S)-2-ethyl-2-hydroxy-3-oxobutanoate + NADPH + H(+) [RHEA:13493]
  Cofactors: Mg(2+)
  Evidence for the pathway: by sequence model
Step 3 of 4: Dihydroxy-acid dehydratase, gene ilvD (BLi02324), UniProt Q65IB0, EC 4.2.1.9
  (2R)-2,3-dihydroxy-3-methylbutanoate => 3-methyl-2-oxobutanoate + H2O [RHEA:24809]
  (2R,3R)-2,3-dihydroxy-3-methylpentanoate => (S)-3-methyl-2-oxopentanoate + H2O [RHEA:27694]
  Cofactors: [2Fe-2S] cluster, Mg(2+)
  Evidence for the pathway: by sequence model
